Organism: Rattus norvegicus
Source: CORUM
Cell line: brain
Purification: coimmunoprecipitation; molecular sieving
Reference: PMID 16037816

Subunits (4):
- Gria2 (glutamate ionotropic receptor AMPA type subunit 2): Glutamate receptor 2
- Grip1 (glutamate receptor interacting protein 1): Glutamate receptor-interacting protein 1
- Nsg1 (neuronal vesicle trafficking associated 1): Neuron-specific protein family member 1
- Stx12 (syntaxin 12): Syntaxin-12

Complex: Gria2-Grip1-Nsg1-Stx12 complex
The results indicate that NEEP21-GRIP1 binding is crucial for GluR2-AMPAR sorting through endosomes and their recruitment to the plasma membrane. Stx12 is a synonym for Stx13.
Synonyms: Nsg1-Glur2-Grip1-Stx12 complex
Functions: intracellular protein transport; protein targeting; protein transport; endocytosis; plasma membrane
